MNXR195341: tryptophan 2,3-dioxygenase

Reaction: Tryptophan 2,3-dioxygenase (MNXM1100216) + Fe(2+) (MNXM1370983) + heme b (MNXM249) + CO (MNXM726637) = Enzyme-ferrous Fe(II) heme-CO complex (MNXM1137629)
Not balanced or not checked.
Compounds:
- Tryptophan 2,3-dioxygenase (MNXM1100216; sabiorkM:31159)
- Fe(2+) (MNXM1370983; chebi:29033), Fe, charge 2, SMILES [Fe+2]
- heme b (MNXM249; chebi:60344), C34H30FeN4O4, charge -2, SMILES C=CC1=C(C)C2=CC3=C(C=C)C(C)=C4C=C5C(C)=C(CCC(=O)[O-])C6=[N+]5[Fe-2]5(N7C(=CC1=[N+]25)C(C)=C(CCC(=O)[O-])C7=C6)N43
- CO (MNXM726637; chebi:17245), CO, charge 0, SMILES [C-]#[O+]
- Enzyme-ferrous Fe(II) heme-CO complex (MNXM1137629; sabiorkM:32558)
EC numbers: 1.13.11.11 (tryptophan 2,3-dioxygenase)

The same reaction in each source database:
- SABIO-RK 15989: Fe2+ + Carbon monoxide + Heme + Tryptophan 2,3-dioxygenase = Enzyme-ferrous Fe(II) heme-CO complex
